Calvin cycle in Chloroherpeton thalassium (strain ATCC 35110 / GB-78)

Class: Carbohydrate biosynthesis

Member: Fructose-1,6-bisphosphatase class 1, gene fbp (Ctha_2264), UniProt B3QWF5, EC 3.1.3.11
  beta-D-fructose 1,6-bisphosphate + H2O = beta-D-fructose 6-phosphate + phosphate [RHEA:11064]
  Cofactors: Mg(2+)
  Location: Cytoplasm
  Evidence for the pathway: by sequence model
